SynGO synapse annotation of Iqsec3
GO-CAM causal activity model. Organism: Rattus norvegicus.
Rationale: SynArfGEF/BRAG3/IQSEC3 is a synaptic guanine nucleotide exchange factor present in inhibitory postsynapses with the capability to activate Arf6. IQSEC3 interacts with gephrin at inhibitory synapses (Fig. 1, 2, 4) and overexpression and knock-down experiments in cultured neurons indicate that IQSEC3 is involved in the regulation of synapse development and this activity is dependent on the Arf-GEF activity of IQSEC3 (Fig. 5, 8,). The referenced paper demonstrates that IQSEC3 activates Arf6 and localizes to inhibitory synapses. 5/7/2017 Pim - SynArfGEF/BRAG3/IQSEC3 over-expression is shown to affect the number of DIV10 neuron synapses (Fig.5). Interaction of SynArfGEF/BRAG3/IQSEC3 with the postsynaptic marker protein Gephyrin is needed for this effect (Fig.7). This effect does rely on the ArfGEF activity of SynArfGEF/BRAG3/IQSEC3 (Fig.8). Fig.10 shows effect shRNA SynArfGEF/BRAG3/IQSEC3 KD on postsynaptic specialization size. Together this can be used to justify the term: "positive regulation of ARF protein signal transduction (GO:0032014)" occurs_in "postsynapse (GO:0098794)" part_of "postsynapse organization (GO:0050808)" 29/5/2018 Pim - Because SynArfGEF/BRAG3/IQSEC3 interacts with gephyrin and is essential in the postsynaptic recruitment of this protein I have annotated to the more specific term 'postsynapse organization (GO:0099173)' instead of 'synapse organization (GO:0050808)'.. Experimental description: Expression plasmids for fragments of rat IQSEC3 (GenBankTM accession number, NM_207617) were prepared by amplifying...
Gene products: Iqsec3

Annotated activities:
1. activity of Iqsec3 [PMID 27002143]
   part of: postsynapse organization (occurs in GABA-ergic synapse (part of hippocampal formation)) [PMID 27002143]